Ubiquitin Mediated Degradation of Phosphorylated Cdc25A
Signed pathway graph from Reactome. Organism: Homo sapiens.
Genes (2): CDC25A, RPS27A

- Ubiquitinated Phospho-Cdc25A is a complex of UniProt:P62988 RPS27A subunit 1 76 1-76, CDC25A